Organism: Homo sapiens

Steps (the source gives no order; links and order are inferred where one step's product is used by another):

(1)
Equation: SHP2 (PTPN11) => SHP2 (PTPN11) {active, O4'-phospho-L-tyrosine}
Location: neuromuscular junction
Enzyme or catalyst: ErbB2/ErbB3/neuregulin 1 beta {active, form 1}
Where:
  ErbB2/ErbB3/neuregulin 1 beta {active, form 1} = complex of neuregulin 1 beta (NRG1), erbB2 {O4'-phospho-L-tyrosine at 1139}, erbB3 {O4'-phospho-L-tyrosine at 1054, O4'-phospho-L-tyrosine at 1197, O4'-phospho-L-tyrosine at 1222, O4'-phospho-L-tyrosine at 1260, O4'-phospho-L-tyrosine at 1276, O4'-phospho-L-tyrosine at 1289, O4'-phospho-L-tyrosine at 1328}
Evidence (PubMed): 10531446
Next: step 3

(2) Complex assembly
Equation: SHC (SHC1) + ErbB2/ErbB3/neuregulin 1 beta {active, form 2} [integral to membrane] => ErbB2/ErbB3/neuregulin 1 beta/SHC {active} [integral to membrane]
Where:
  ErbB2/ErbB3/neuregulin 1 beta {active, form 2} = complex of neuregulin 1 beta (NRG1), erbB3 {O4'-phospho-L-tyrosine at 1054, O4'-phospho-L-tyrosine at 1197, O4'-phospho-L-tyrosine at 1222, O4'-phospho-L-tyrosine at 1260, O4'-phospho-L-tyrosine at 1276, O4'-phospho-L-tyrosine at 1289, O4'-phospho-L-tyrosine at 1328}, erbB2 {O4'-phospho-L-tyrosine at 1139, O4'-phospho-L-tyrosine at 1248}
  ErbB2/ErbB3/neuregulin 1 beta/SHC {active} = complex of SHC (SHC1) {O4'-phospho-L-tyrosine at 349, O4'-phospho-L-tyrosine at 350, O4'-phospho-L-tyrosine at 427}, neuregulin 1 beta (NRG1), erbB3 {O4'-phospho-L-tyrosine at 1054, O4'-phospho-L-tyrosine at 1197, O4'-phospho-L-tyrosine at 1222, O4'-phospho-L-tyrosine at 1260, O4'-phospho-L-tyrosine at 1276, O4'-phospho-L-tyrosine at 1289, O4'-phospho-L-tyrosine at 1328}, erbB2 {O4'-phospho-L-tyrosine at 1139, O4'-phospho-L-tyrosine at 1248}
Evidence (PubMed): 9694850, 9710588
Next: step 3

(3) Complex assembly
Equation: GRB2/SOS1 {form 1} + ErbB2/ErbB3/neuregulin 1 beta/SHC {active} [integral to membrane] => ErbB2/ErbB3/neuregulin 1 beta/SHC/GRB2/SOS1 {active} [integral to membrane]
Inhibitors (-): SHP2 (PTPN11) {active, O4'-phospho-L-tyrosine} [neuromuscular junction]
Where:
  GRB2/SOS1 {form 1} = complex of Grb2, SOS1
  ErbB2/ErbB3/neuregulin 1 beta/SHC/GRB2/SOS1 {active} = complex of SHC (SHC1) {O4'-phospho-L-tyrosine at 349, O4'-phospho-L-tyrosine at 350, O4'-phospho-L-tyrosine at 427}, neuregulin 1 beta (NRG1), erbB3 {O4'-phospho-L-tyrosine at 1054, O4'-phospho-L-tyrosine at 1197, O4'-phospho-L-tyrosine at 1222, O4'-phospho-L-tyrosine at 1260, O4'-phospho-L-tyrosine at 1276, O4'-phospho-L-tyrosine at 1289, O4'-phospho-L-tyrosine at 1328}, SOS1 {active}, Grb2, erbB2 {O4'-phospho-L-tyrosine at 1139, O4'-phospho-L-tyrosine at 1248}
Evidence (PubMed): 9694850, 10531446, 9710588, 11173924
Next: step 4

(4)
Equation: RAS family/GDP {inactive} [plasma membrane] + GTP => GDP + RAS family/GDP {active} [plasma membrane]
Enzyme or catalyst: ErbB2/ErbB3/neuregulin 1 beta/SHC/GRB2/SOS1 {active} [integral to membrane]
Where:
  RAS family/GDP {inactive} = complex of GDP, RAS family
  RAS family = any of H-RAS isoform 2 (HRAS), K-RAS isoform 2A (KRAS), H-RAS isoform 1 (HRAS), K-RAS isoform 2B (KRAS), N-RAS (NRAS)
  RAS family/GDP {active} = complex of RAS family, GTP
Evidence (PubMed): 11173924
Next: step 5

(5)
Equation: RAF1 => RAF1 {active, O-phospho-L-threonine at 268}
Enzyme or catalyst: RAS family/GDP {active} [plasma membrane]
Evidence (PubMed): 10531446
Next: step 6

(6)
Equation: MEK1-2 => MEK1-2-active (MAP2K1) {active}
Enzyme or catalyst: RAF1 {active, O-phospho-L-threonine at 268}
Where:
  MEK1-2 = any of MEK1 (MAP2K1), MEK2 (MAP2K2)
  MEK1-2-active (MAP2K1) {active} = any of MEK1 (MAP2K1) {O-phospho-L-serine at 218, O-phospho-L-serine at 222}, MEK2 (MAP2K2) {O-phospho-L-serine at 222, O-phospho-L-serine at 226}
Evidence (PubMed): 18799465
Next: step 7

(7)
Equation: Erk1-2 => Erk1-2-active (MAPK3) {active} [cytoplasm]
Enzyme or catalyst: MEK1-2-active (MAP2K1) {active}
Where:
  Erk1-2 = any of Erk1 (MAPK3), Erk2 (MAPK1)
  Erk1-2-active (MAPK3) {active} = any of Erk1 (MAPK3) {active, O-phospho-L-threonine at 201, O4'-phospho-L-tyrosine at 203}, Erk2 (MAPK1) {active, O-phospho-L-threonine at 182, O4'-phospho-L-tyrosine at 184}
Evidence (PubMed): 18799465, 9694850
Next: step 8, cell proliferation

(8) Transport
Equation: Erk1-2-active (MAPK3) {active} [cytoplasm] => Erk1-2-active (MAPK3) {active} [nucleus]
Evidence (PubMed): 10493750
Next: step 11, step 9, step 10

(9) Gene expression
Product: Jun
Location: nucleus
Activated by: Erk1-2-active (MAPK3) {active}
Evidence (PubMed): 10493750
Next: step 37

(10) Gene expression
Product: Fos
Location: nucleus
Activated by: Erk1-2-active (MAPK3) {active}
Evidence (PubMed): 10493750
Next: cell proliferation

(11) Gene expression
Product: CHRNA1
Location: nucleus
Activated by: Erk1-2-active (MAPK3) {active}
Evidence (PubMed): 8707830, 8702681, 10101228

(12)
Equation: PKA (PRKACA) => PKA (PRKACA) {active}
Enzyme or catalyst: cAMP
Evidence (PubMed): 18799465
Next: step 13

(13)
Equation: ErbB2/ErbB3/neuregulin 1 beta {active, form 2} => ErbB2/ErbB3/neuregulin 1 beta {active, form 3}
Location: integral to membrane
Enzyme or catalyst: PKA (PRKACA) {active}
Where:
  ErbB2/ErbB3/neuregulin 1 beta {active, form 3} = complex of erbB2 {O-phospho-L-threonine at 686, O4'-phospho-L-tyrosine at 1139, O4'-phospho-L-tyrosine at 1248}, neuregulin 1 beta (NRG1), erbB3 {O4'-phospho-L-tyrosine at 1054, O4'-phospho-L-tyrosine at 1197, O4'-phospho-L-tyrosine at 1222, O4'-phospho-L-tyrosine at 1260, O4'-phospho-L-tyrosine at 1276, O4'-phospho-L-tyrosine at 1289, O4'-phospho-L-tyrosine at 1328}
Evidence (PubMed): 18799465
Next: step 15, step 14

(14)
Equation: PI3K Class IA family => PI3K Class IA family {active} [plasma membrane]
Enzyme or catalyst: ErbB2/ErbB3/neuregulin 1 beta {active, form 3} [integral to membrane]
Where:
  PI3K Class IA family = any of PI3K p110-beta/p85-beta, PI3K p110-alpha/p85-beta, PI3K {form 2}, PI3K-beta, PI3K p110-beta/p55-gamma, PI3K p110-delta/p85-beta, PI3K p110-delta/p55-gamma, PI3K p110-alpha/p55-gamma, PI3K-delta
  PI3K {form 2} = complex of P110-alpha (PIK3CA), PIK3R1
  PI3K-beta = complex of PIK3R1, p110-beta (PIK3CB)
  PI3K Class IA family {active} = any of PI3K p110-beta/p85-beta, PI3K p110-alpha/p85-beta, PI3K {form 2}, PI3K-beta, PI3K p110-beta/p55-gamma, PI3K p110-delta/p85-beta, PI3K p110-delta/p55-gamma, PI3K p110-alpha/p55-gamma, PI3K-delta
Evidence (PubMed): 18799465
Next: step 17, apoptosis

(15)
Equation: MEK1-2 (MAP2K1) => MEK1-2-active (MAP2K1) {active}
Enzyme or catalyst: ErbB2/ErbB3/neuregulin 1 beta {active, form 3} [integral to membrane]
Evidence (PubMed): 18799465

(16) Transport with reaction
Equation: PI3K Class IA family [cytoplasm] => PI3K Class IA family {active} [plasma membrane]
Enzyme or catalyst: ErbB2/ErbB3/neuregulin 1 beta {active, form 2} [integral to membrane]
Evidence (PubMed): 15520002, 11027222, 9677338, 11546794, 11312610
Next: step 17, apoptosis

(17)
Equation: PI-4-5-P2 => PI-3-4-5-P3
Location: plasma membrane
Enzyme or catalyst: PI3K Class IA family {active}
Evidence (PubMed): 11546794
Next: step 18

(18)
Equation: Akt1 => Akt1 {active, O-phospho-L-threonine at 308, O-phospho-L-serine at 473, O4'-phospho-L-tyrosine at 474} [plasma membrane]
Enzyme or catalyst: PI-3-4-5-P3 [plasma membrane]
Evidence (PubMed): 11027222, 11546794, 11312610
Next: step 22, step 23, step 19, apoptosis, activation of caspase activity

(19)
Equation: USP8 => USP8 {active, O-phospho-L-threonine}
Enzyme or catalyst: Akt1 {active, O-phospho-L-threonine at 308, O-phospho-L-serine at 473, O4'-phospho-L-tyrosine at 474} [plasma membrane]
Evidence (PubMed): 17210635
Next: step 20

(20)
Equation: NRDP1 (RNF41) {ubiquitination} => NRDP1 (RNF41)
Enzyme or catalyst: USP8 {active, O-phospho-L-threonine}
Evidence (PubMed): 17210635
Next: step 21

(21)
Equation: ErbB2/ErbB3/neuregulin 1 beta {active, form 2} => ErbB2/ErbB3/neuregulin 1 beta {active, form 5}
Location: integral to membrane
Enzyme or catalyst: NRDP1 (RNF41)
Where:
  ErbB2/ErbB3/neuregulin 1 beta {active, form 5} = complex of erbB3 {ubiquitination, O4'-phospho-L-tyrosine at 1054, O4'-phospho-L-tyrosine at 1197, O4'-phospho-L-tyrosine at 1222, O4'-phospho-L-tyrosine at 1260, O4'-phospho-L-tyrosine at 1276, O4'-phospho-L-tyrosine at 1289, O4'-phospho-L-tyrosine at 1328}, neuregulin 1 beta (NRG1), erbB2 {O4'-phospho-L-tyrosine at 1139, O4'-phospho-L-tyrosine at 1248}
Evidence (PubMed): 17210635, 12411582

(22)
Equation: BAD => BAD {inactive, O-phospho-L-serine at 134} [cytoplasm]
Enzyme or catalyst: Akt1 {active, O-phospho-L-threonine at 308, O-phospho-L-serine at 473, O4'-phospho-L-tyrosine at 474} [plasma membrane]
Evidence (PubMed): 11312610
Next: apoptosis

(23)
Equation: mTOR => mTOR {active}
Enzyme or catalyst: Akt1 {active, O-phospho-L-threonine at 308, O-phospho-L-serine at 473, O4'-phospho-L-tyrosine at 474} [plasma membrane]
Evidence (PubMed): 19474313
Next: myelination

(24)
Equation: DOCK7 => DOCK7 {active, O4'-phospho-L-tyrosine at 1257}
Enzyme or catalyst: ErbB2/ErbB3/neuregulin 1 beta {active, form 2} [integral to membrane]
Evidence (PubMed): 18426980
Next: step 25

(25)
Equation: RAC1-CDC42/GDP {inactive} => RAC1-CDC42/GTP {active}
Enzyme or catalyst: DOCK7 {active, O4'-phospho-L-tyrosine at 1257}
Where:
  RAC1-CDC42/GDP {inactive} = complex of RAC1-CDC42, GDP
  RAC1-CDC42 = any of Rac1, CDC42
  RAC1-CDC42/GTP {active} = complex of RAC1-CDC42, GTP
Evidence (PubMed): 18426980
Next: step 26

(26)
Equation: JNK family => JNK family-active (MAPK8) {active}
Enzyme or catalyst: RAC1-CDC42/GTP {active}
Where:
  JNK family = any of Jnk1 (MAPK8), JNK2 (MAPK9), JNK3 (MAPK10)
  JNK family-active (MAPK8) {active} = any of Jnk1 (MAPK8) {active, O-phospho-L-threonine at 183, O4'-phospho-L-tyrosine at 185}, JNK2 (MAPK9) {active, O-phospho-L-threonine at 183, O4'-phospho-L-tyrosine at 185}, JNK3 (MAPK10) {active, O-phospho-L-threonine at 221, O4'-phospho-L-tyrosine at 223}
Evidence (PubMed): 18426980
Next: cell migration

(27)
Equation: Calcineurin A beta (PPP3CB) => Calcineurin A beta (PPP3CB) {active}
Location: cytoplasm
Enzyme or catalyst: Ca2+
Evidence (PubMed): 19179536
Next: step 28

(28)
Equation: NFATc4 {phosphorylated residue} => NFATc4 {active}
Location: cytoplasm
Enzyme or catalyst: Calcineurin A beta (PPP3CB) {active}
Evidence (PubMed): 19179536
Next: step 29

(29) Transport
Equation: NFATc4 {active} [cytoplasm] => NFATc4 {active} [nucleus]
Evidence (PubMed): 19179536
Next: myelination

(30)
Equation: Jak2 => Jak2 {active}
Enzyme or catalyst: ErbB2/ErbB3/neuregulin 1 beta {active, form 2} [integral to membrane]
Evidence (PubMed): 11940572
Next: step 31

(31)
Equation: STAT3 => STAT3 {O4'-phospho-L-tyrosine at 705, O4'-phospho-L-tyrosine at 727}
Location: cytoplasm
Enzyme or catalyst: Src {active, O4'-phospho-L-tyrosine at 419} | Jak2 {active}
Evidence (PubMed): 11940572
Next: step 32

(32) Complex assembly
Equation: 2 STAT3 {O4'-phospho-L-tyrosine at 705, O4'-phospho-L-tyrosine at 727} => STAT3 (dimer) {active, form 2}
Location: cytoplasm
Where:
  STAT3 (dimer) {active, form 2} = complex of 2 STAT3 {O4'-phospho-L-tyrosine at 705, O4'-phospho-L-tyrosine at 727}
Evidence (PubMed): 11940572
Next: step 33

(33) Transport
Equation: STAT3 (dimer) {active, form 2} [cytoplasm] => STAT3 (dimer) {active, form 2} [nucleus]
Evidence (PubMed): 11940572

(34)
Equation: PKA (PRKACA) => PKA (PRKACA) {active}
Enzyme or catalyst: ErbB2/ErbB3/neuregulin 1 beta {active, form 2} [integral to membrane]
Evidence (PubMed): 17998937
Next: step 35

(35)
Equation: NF2 {active} => NF2 {inactive, O-phospho-L-serine at 518}
Enzyme or catalyst: PKA (PRKACA) {active}
Evidence (PubMed): 17998937
Next: cell proliferation

(36)
Equation: Jnk1 (MAPK8) => Jnk1 (MAPK8) {active, O-phospho-L-threonine at 183, O4'-phospho-L-tyrosine at 185} [nucleus]
Enzyme or catalyst: ErbB2/ErbB3/neuregulin 1 beta {active, form 2} [integral to membrane]
Evidence (PubMed): 10493750
Next: step 37

(37)
Equation: Jun => Jun {active, O-phospho-L-serine at 63, O-phospho-L-serine at 73}
Location: nucleus
Enzyme or catalyst: Jnk1 (MAPK8) {active, O-phospho-L-threonine at 183, O4'-phospho-L-tyrosine at 185}
Evidence (PubMed): 10493750
Next: step 38, cell proliferation

(38) Gene expression
Product: CHRNE
Location: nucleus
Activated by: Jun {active, O-phospho-L-serine at 63, O-phospho-L-serine at 73}
Evidence (PubMed): 10582594, 10493750, 7556067, 9049301, 10101228

(39) Transport
Equation: Ca2+ => Ca2+ [cytoplasm]
Enzyme or catalyst: ErbB2/ErbB3/neuregulin 1 beta {active, form 2} [integral to membrane]
Evidence (PubMed): 19179536

Participating genes (41): AKT1, BAD, CDC42, CHRNA1, CHRNE, DOCK7, ERBB2, ERBB3, FOS, GRB2, HRAS, JAK2, JUN, KRAS, MAP2K1, MAP2K2, MAPK1, MAPK10, MAPK3, MAPK8, MAPK9, MTOR, NF2, NFATC4, NRAS, NRG1, NRG2, PIK3CA, PIK3CB, PIK3R1, PPP3CB, PRKACA, PTPN11, RAC1, RAF1, RNF41, SHC1, SOS1, SRC, STAT3, USP8

Name of the pathway: ErbB2/ErbB3 signaling events
NCI-Nature Pathway Interaction Database erbb2erbb3pathway

Outcomes:
- apoptosis: inhibitors (-): Akt1 {active, O-phospho-L-threonine at 308, O-phospho-L-serine at 473, O4'-phospho-L-tyrosine at 474}
- apoptosis: inhibitors (-): BAD {inactive, O-phospho-L-serine at 134}
- apoptosis: inhibitors (-): ErbB2/ErbB3/neuregulin 2 {active}
- heart morphogenesis: activated by: ErbB2/ErbB3/neuregulin 1 beta {active, form 2}
- activation of caspase activity: inhibitors (-): Akt1 {active, O-phospho-L-threonine at 308, O-phospho-L-serine at 473, O4'-phospho-L-tyrosine at 474}
- cell proliferation: activated by: NF2 {inactive, O-phospho-L-serine at 518}
- cell proliferation: activated by: Erk1-2-active (MAPK3) {active}
- mammary gland morphogenesis: activated by: ErbB2/ErbB3/neuregulin 1 beta {active, form 2}
- nervous system development: activated by: ErbB2/ErbB3/neuregulin 1 beta {active, form 2}
- myelination: activated by: mTOR {active}
- myelination: activated by: NFATc4 {active}
- cell migration: activated by: JNK family-active (MAPK8) {active}